MNXR175644: 1-acyl-2-oleoyl-sn-glycero-3-phosphocholine,NADH:oxygen oxidoreductase (12-hydroxylating)

Reaction: NADH (MNXM10) + a 1-acyl-2-(9Z)-octadecenoyl-sn-glycero-3-phosphocholine (MNXM732551) + O2 (MNXM735438) = a 1-acyl-2-[(R)-12-hydroxyoleoyl]-sn-glycero-3-phosphocholine (MNXM3778) + NAD(+) (MNXM8) + H2O (WATER)
Not balanced or not checked.
EC numbers: 1.14.13.26 (Transferred entry: 1.14.18.4)

The same reaction in each source database:
- ModelSEED rxn20575 (1-acyl-2-oleoyl-sn-glycero-3-phosphocholine,NADH:oxygen oxidoreductase (12-hydroxylating); PHOSPHATIDYLCHOLINE-12-MONOOXYGENASE-RXN.c; oleate delta12-hydroxylase; oleate delta12-monooxygenase; phosphatidylcholine 12-monooxygenase; ricinoleic acid synthase): NADH + O2 + H+ + 1-ACYL-2-OLEOYL-SN-GLYCERO-3-PHOSPHOCHOL = H2O + NAD + 1-ACYL-2-S-12-HYDROXYOLEOYL-SN-GLYCE
